MNXR154313: Acyl-CoA: diacylglycerol acyltransferase (16:0/20:4(5Z,8Z,11Z,14Z)/16:0)

Reaction: 1,2-Diacyl-sn-glycerol(16:0/20:4(5Z,8Z,11Z,14Z)) + hexadecanoyl-CoA = Triacylglycerol (16:0/20:4(5Z,8Z,11Z,14Z)/16:0) + CoA
Not balanced or not checked.
Compounds:
- 1,2-Diacyl-sn-glycerol(16:0/20:4(5Z,8Z,11Z,14Z)) (MNXM1091516; biggM:12dgr160204n6)
- hexadecanoyl-CoA (MNXM1106160; chebi:57379), C37H62N7O17P3S, charge -4, SMILES CCCCCCCCCCCCCCCC(=O)SCCNC(=O)CCNC(=O)[C@H](O)C(C)(C)COP(=O)([O-])OP(=O)([O-])OC[C@H]1O[C@@H](N2C=NC3=C2N=CN=C3N)[C@H](O)[C@@H]1OP(=O)([O-])[O-]
- Triacylglycerol (16:0/20:4(5Z,8Z,11Z,14Z)/16:0) (MNXM1094179; biggM:tag160204n6160)
- CoA (MNXM727276; chebi:57287), C21H32N7O16P3S, charge -4, SMILES CC(C)(COP(=O)([O-])OP(=O)([O-])OC[C@H]1O[C@@H](N2C=NC3=C2N=CN=C3N)[C@H](O)[C@@H]1OP(=O)([O-])[O-])[C@@H](O)C(=O)NCCC(=O)NCCS

The same reaction in each source database:
- BiGG ACOADAGAT_PALM_ARA_PALM_c (Acyl-CoA: diacylglycerol acyltransferase (16:0/20:4(5Z,8Z,11Z,14Z)/16:0)): Coenzyme A + Triacylglycerol (16:0/20:4(5Z,8Z,11Z,14Z)/16:0) = Palmitoyl-CoA (n-C16:0CoA) + 1,2-Diacyl-sn-glycerol(16:0/20:4(5Z,8Z,11Z,14Z))
